Data on one enzyme class from the literature (BRENDA) (part 5 of 7)
Variants in Rattus norvegicus: L23A (site-directed mutagenesis, the mutant shows altered L2 component binding within the pyruvate dehydrogenase complex compared to the wild-type PDHK2) [Tuganova 2007]; L45A (site-directed mutagenesis, the mutant shows altered L2 component binding within the pyruvate dehydrogenase complex compared to the wild-type PDHK2) [Tuganova 2007]; P22A (site-directed mutagenesis, the mutant shows altered L2 component binding within the pyruvate dehydrogenase complex compared to the wild-type PDHK2) [Tuganova 2007]; Q47A (site-directed mutagenesis, the mutant shows altered L2 component binding within the pyruvate dehydrogenase complex compared to the wild-type PDHK2) [Tuganova 2007]; R372A (site-directed mutagenesis, the mutant shows altered L2 component binding within the pyruvate dehydrogenase complex compared to the wild-type PDHK2) [Tuganova 2007]; R250A (catalytic activity is markedly reduced, Kd value for ATP is 32fold increased, resistant to the inhibitory effect of dichloroacetate, a synthetic analogue of pyruvate) [Klyuyeva 2008]; T302A (catalytic activity is considerably reduced, Kd value for ATP is 24fold increased, resistant to the inhibitory effect of dichloroacetate, a synthetic analogue of pyruvate) [Klyuyeva 2008]; Y320F (catalytic activity is slightly reduced, Kd value for ATP is decreased to 68%, resistant to the inhibitory effect of dichloroacetate, a synthetic analogue of pyruvate) [Klyuyeva 2008]; PDH kinase 1 knockout with siRNA, siRNA transfection into 832/13 clonal beta-cells, transfectant metabolite profiling compared to control cells, overview [Krus 2010]; knockdown of C/EBPbeta with siRNA [Attia 2011]; C195A (site-directed mutagenesis) [Hurd 2012]; C212A (site-directed mutagenesis) [Hurd 2012]; C395A (site-directed mutagenesis) [Hurd 2012]; C45A (site-directed mutagenesis) [Hurd 2012]; stable knockdown of PDK1 in B12 cells by transfection with HuSH 29-mer shRNA [Newington 2012]
Subunits in Rattus norvegicus: x * 45000, free pyruvate dehydrogenase kinase, SDS-PAGE [Priestman 1992]; dimer (dimer of monomers built of 2 different domains, crystal structure) [Steussy 2001]; x * 48000, native enzyme, SDS-PAGE [Popov 1994]; x * 36000, recombinant enzyme, SDS-PAGE [Popov 1994]; PDK is a component of the pyruvate dehydrogenase complex PDC binding the lipoyl domain of E2 [Korotchkina 2004]; PDHK2 is an integral component of pyruvate dehydrogenase complex tightly bound to the inner lipoyl-bearing domains L2 of the dihydrolipoyl transacetylase component E2 of pyruvate dehydrogenase complex, residues L140, K173, I176, E179 are essential for recognition, and to a lesser extent also D164, D172, and A174, PDHK2 residues forming interfaces with L2, i.e. K17, P22, F31, F44, R372, and K391, are also critical for the maintenance of enhanced PDHK2 activity in the E2-bound state, enzyme structure, overview [Tuganova 2007]; components and organization of the mammalian pyruvate dehydrogenase complex, including the enzyme [Roche 2007]; dimer [Hurd 2012]; monomer [Hurd 2012]
Molecular weight in Rattus norvegicus: 45000 Da (x * 45000, free pyruvate dehydrogenase kinase, SDS-PAGE) [Priestman 1992]; 92000 Da (recombinant hybrid dimer of PDK1 and PDK2, gel filtration) [Boulatnikov 2003]; 36000 Da (x * 36000, recombinant enzyme, SDS-PAGE) [Popov 1994]; 48000 Da (x * 48000, native enzyme, SDS-PAGE) [Popov 1994]; 100000 Da (dimeric enzyme, an intermolecular disulfide between two Cys-392 residues is present, in wild-type enzyme and mutant C45A) [Hurd 2012]
pH optimum in Rattus norvegicus: 7.4 (assay at) [Popov 1997, Popov 1994, Bajotto 2006, Krus 2010]; 7-7.4 (assay at) [Sugden 2000]; different buffer systems [Korotchkina 2001]; 7.8 (assay at) [Boulatnikov 2003, Tuganova 2007]; 7 (assay at) [Korotchkina 2004]
Temperature optimum in Rattus norvegicus: 37 °C (assay at) [Popov 1997, Bowker-Kinley 1999, Boulatnikov 2003, Tuganova 2007]; 30 °C (assay at) [Sugden 2000, Korotchkina 2001, Mayers 2005, Korotchkina 2004]
Crystal structure in Rattus norvegicus: vapor diffusion method, protein 10 mg/ml in 100 mM imidazole or 100 mM MES, pH 6.5-7.0, 0.5 M KCL, 3.5 mM 3-iodopropionic acid, 3.5 mM ADP, 7 mM MgCl2, 6.5% polyethylene glycol 6000, 1.0% ethylene glycol, 1 week, cryoprotection with 25% glycerol, X-ray diffraction structure determination [Steussy 2001]
Cloning in Rattus norvegicus: expression of isozyme PDK2 in Escherichia coli as His-tagged enzyme [Popov 1997, Boulatnikov 2003]; expression of wild-type isozyme PDK2 and mutants in Escherichia coli as His-tagged enzymes [Bowker-Kinley 1999]; expression of His-tagged isozymes PDK1 and PDK2 in Escherichia coli BL21(DE3) [Mann 2000]; overexpression of isozymes PDK1, PDK2, and PDK4 in Escherichia coli BL21(DE3) as His-tagged proteins [Korotchkina 2001]; expression of isozyme PDK2 in Escherichia coli as His-tagged protein [Steussy 2001]; coexpression of T7-tagged PDK1 and His-tagged PDK2 polypeptides in Escherichia coli, formation of a hybrid dimer [Boulatnikov 2003]; expression of isozyme PDK2 as T7-tagged protein in Escherichia coli [Boulatnikov 2003]; expression of T7-tagged and His-tagged isozyme PDK1 in Escherichia coli [Boulatnikov 2003]; DNA and amino acid sequence determination, functional expression as soluble protein in Escherichia coli strain HMS 174 (DE3) [Popov 1994]; the gene encoding PDK4 is located on chromosome 4, DNA sequence analysis, genomic organization, possible regulatory important elements are Sp1 and CBF sites [Kwon 2004]; individual overexpressions of His-tagged isozymes PDK1, PDK2, and PDK4 in Escherichia coli strain BL21 [Korotchkina 2004]; DNA sequence determination and analysis of the PDK4 gene promoter, analysis of transcriptional activation mechanism, expression analysis, overview, transient expression of PDK4 promoter mutants in hepatocytes [Ma 2005]; expression of wild-type and mutant PDHK2s in Escherichia coli [Tuganova 2007]; isozymes PDK2 and PDK4 expression analysis in liver at different developmental stages [Bajotto 2006]; expression of PDHK2 in HEK293 cells as FLAG-tagged proteins and under a tetracycline-inducible system [Hurd 2012]; gene Pdk1 [Newington 2012]
Purification in Rattus norvegicus: free pyruvate dehydrogenase kinase, separable from pyruvate dehydrogenase complex by gel filtration, to homogeneity [Priestman 1992]; recombinant His-tagged PDK2 expressed in Escherichia coli [Popov 1997, Boulatnikov 2003]; recombinant wild-type and mutants as His-tagged proteins from Escherichia coli BL21(DE3) [Bowker-Kinley 1999]; recombinant His-tagged isozymes PDK1 and PDK2 expressed in Escherichia coli BL21(DE3) [Mann 2000]; recombinant from Escherichia coli BL21(DE3) as His-tagged protein, to homogeneity [Steussy 2001]; recombinant from Escherichia coli as His-tagged isozyme PDK1 [Boulatnikov 2003]; recombinant hybrid dimer of T7-tagged PDK1 and His-tagged PDK2 [Boulatnikov 2003]; recombinant from Escherichia coli, large scale [Popov 1994]; recombinant His-tagged isozymes PDK1, PDK2, and PDK4 from Escherichia coli strain BL21 [Korotchkina 2004]
Renaturation in Rattus norvegicus: reconstitution after solubilization with 6 M urea [Popov 1994]; reconstitution of the active pyruvate dehydrogenase complex PDC [Korotchkina 2004]
Reaction and mechanism in Bos taurus: ATP + [pyruvate dehydrogenase (acetyl-transferring)] = ADP + [pyruvate dehydrogenase (acetyl-transferring)] phosphate (mechanism) [Pratt 1979, Robertson 1990]
Natural substrates and products in Bos taurus: ATP + [pyruvate dehydrogenase (lipoamide)] => ADP + [pyruvate dehydrogenase (lipoamide)] phosphate (catalyzes inactivation through phosphorylation of pyruvate dehydrogenase complex EC 1.2.4.1) [Reed 1985, Linn 1972, Kerbey 1985, Hucho 1972, Roche 1974, Pratt 1979, Pettit 1982, Pettit 1983, Stepp 1983, Rahmatullah 1985, Rahmatullah 1986, Robertson 1986, Robertson 1990, Ravindran 1996, Roche 2001]; ATP + [pyruvate dehydrogenase (lipoamide)] => ADP + [pyruvate dehydrogenase (lipoamide)] phosphate (regulatory role) [Linn 1972, Hucho 1972]; ATP + [pyruvate dehydrogenase (lipoamide)] => ADP + [pyruvate dehydrogenase (lipoamide)] phosphate (beta-subunit harbors a regulatory role) [Stepp 1983]
Substrates and products in Bos taurus: ATP + [pyruvate dehydrogenase (lipoamide)] => ADP + [pyruvate dehydrogenase (lipoamide)] phosphate (highly specific for the substrate) [Reed 1985, Pettit 1982, Pettit 1983, Stepp 1983]; ATP + [pyruvate dehydrogenase (lipoamide)] => ADP + [pyruvate dehydrogenase (lipoamide)] phosphate (phosphorylation sites are 3 Ser-residues in the alpha-subunit, i.e. E1, MW 41000, of pyruvate dehydrogenase) [Reed 1985, Pettit 1982, Pettit 1983]; no activity with glycogen synthase a and rabbit skeletal muscle phosphorylase b [Reed 1985, Pettit 1982, Pettit 1983, Stepp 1983]; ATP + [pyruvate dehydrogenase (lipoamide)] => ADP + [pyruvate dehydrogenase (lipoamide)] phosphate [Linn 1972, Hucho 1972, Roche 1974, Pratt 1979, Rahmatullah 1985, Rahmatullah 1986, Robertson 1986, Robertson 1990, Roche 2001]; ATP + [pyruvate dehydrogenase (lipoamide)] => ADP + [pyruvate dehydrogenase (lipoamide)] phosphate (incorporates gamma-phosphate from ATP into E1-component of pyruvate dehydrogenase-complex alpha-subunit) [Kerbey 1985, Pettit 1982, Pettit 1983, Ravindran 1996]; ATP + casein -> ADP + casein phosphate (kidney enzyme, low activity) [Hucho 1972]; ATP + [pyruvate dehydrogenase (acetyl-transferring)] -> ADP + [pyruvate dehydrogenase (acetyl-transferring)] phosphate [Hucho 1972, Pettit 1982, Pettit 1983]; no activity with histones of calf thymus type II-A [Hucho 1972]; little, if any activity with casein of bovine kidney [Stepp 1983]; no activity with histones of calf thymus type II-A, VI-S and VIII-S [Stepp 1983]
Cofactors in Bos taurus: ATP (dependent on) [Reed 1985, Linn 1972, Kerbey 1985, Hucho 1972, Roche 1974, Pratt 1979, Pettit 1982, Pettit 1983, Stepp 1983, Rahmatullah 1985, Rahmatullah 1986, Robertson 1986, Robertson 1990, Ravindran 1996, Roche 2001]; no activation by cAMP [Hucho 1972, Pettit 1982, Pettit 1983, Stepp 1983]; no activation by cGMP [Pettit 1982, Pettit 1983, Stepp 1983]; no activation by Ca2+/calmodulin or calmodulin alone [Stepp 1983]; no activation by succinyl-CoA, tiglyl-CoA, crotonyl-CoA, glutaryl-CoA, DL-3-hydroxy-3-methylglutaryl-CoA, acetylcarnitine or 3-hydroxybutyryl-CoA [Rahmatullah 1985]
Metals and ions in Bos taurus: Mg2+ (requirement) [Reed 1985, Kerbey 1985, Hucho 1972, Roche 1974, Pratt 1979, Pettit 1982, Pettit 1983, Stepp 1983, Rahmatullah 1985, Rahmatullah 1986, Robertson 1986, Robertson 1990, Roche 2001]; Mn2+ (requirement) [Reed 1985, Hucho 1972, Pettit 1982, Pettit 1983]; Mn2+ (can replace Mg2+ to some extent) [Reed 1985, Hucho 1972, Pettit 1982, Pettit 1983]; Mg2+ (actual substrate: MgATP2-) [Kerbey 1985, Hucho 1972, Roche 1974, Pettit 1982, Pettit 1983]; no activation by Ca2+ [Hucho 1972]; K+ (inhibits in presence of ADP) [Roche 1974]; NH4+ (activation in the absence of ADP, inhibits in presence of ADP) [Roche 1974]; K+ (K+-dependent activation, inhibited by thiamine diphosphate) [Robertson 1986]; no activation by NaCl, LiCl [Robertson 1986]
Activators (+) in Bos taurus: 2-oxoisopentanoate [Reed 1985, Pettit 1982, Pettit 1983, Rahmatullah 1985]; acetyl-CoA [Reed 1985, Pettit 1982, Pettit 1983]; NADH (activation, in the presence of NH4+) [Reed 1985, Pettit 1982, Pettit 1983]; NADH (activation, in the presence of K+) [Reed 1985, Pettit 1982, Pettit 1983, Rahmatullah 1985]; dihydrolipoyl transacetylase [Kerbey 1985, Hucho 1972, Pettit 1983, Stepp 1983, Roche 2001]; dihydrolipoyl transacetylase (3-5fold stimulation) [Pettit 1982]; acetoacetyl-CoA (slight activation) [Rahmatullah 1985]; acetyl-CoA (synergism with NADH) [Rahmatullah 1985, Roche 2001]; benzoyl-CoA (slight activation) [Rahmatullah 1985]; L-methylmalonyl-CoA (slight activation) [Rahmatullah 1985]; malonyl-CoA [Rahmatullah 1985]; propionyl-CoA (slight activation at low concentrations, synergism with NADH plus NAD+) [Rahmatullah 1985]; dihydrolipoyl transacetylase (pyruvate dehydrogenase-complex transacetylase core) [Rahmatullah 1986]; 2-oxoisopentanoate (only in the presence of K+ and thiamine diphosphate, kinetics) [Robertson 1990]; acetyl-CoA (involved in the regulation of enzyme activity regulating pyruvate dehydrogenase complex) [Ravindran 1996]; acetyl-CoA (high stimulation through acetylation of the transacetylase-catalyzing inner core portion of the dihydrolipoyl acetyltransferase) [Ravindran 1996]; dihydrolipoyl transacetylase (involved in the regulation of enzyme activity regulating pyruvate dehydrogenase complex) [Ravindran 1996]; dihydrolipoyl transacetylase (binding and activation mechanism) [Ravindran 1996]; NADH (involved in the regulation of enzyme activity regulating pyruvate dehydrogenase complex) [Ravindran 1996]; pyruvate (at low concentration, with the thiamine diphosphate containing pyruvate dehydrogenase complex, stimulation mechanism) [Ravindran 1996]; NADH [Roche 2001]; pyruvate [Roche 2001]
Inhibitors (-) in Bos taurus: ADP (inhibition only in the presence of monovalent cations) [Reed 1985]; Disulfides (thiols reverse) [Reed 1985, Pettit 1983]; DTNB [Reed 1985]; NEM [Reed 1985, Pettit 1983]; pyruvate [Reed 1985, Kerbey 1985]; 2-oxobutyrate [Hucho 1972]; ADP (competitive to ATP) [Hucho 1972]; CaCl2 (no inhibition) [Hucho 1972]; no inhibition by 2-oxoglutarate; no inhibition by cAMP [Hucho 1972]; pyruvate (synergism with ADP) [Hucho 1972, Pettit 1982, Pettit 1983, Roche 2001]; ADP (competitive to ATP; inhibition only in the presence of monovalent cations; Mg2+ does not protect) [Roche 1974]; ATP (above 0.5 mM, substrate inhibition, only in the presence of K+, Mg2+ does not protect) [Roche 1974]; K+ (synergism with ADP) [Roche 1974]; Na+ (above 50 mM, alone and synergism with ADP) [Roche 1974]; Dichloroacetate (noncompetitive; pyruvate analog, synergism with ADP, K+ or phosphate, kinetics) [Pratt 1979]; HPO42- (enhances inhibition by pyruvate or dichloroacetate) [Pratt 1979]; K+ (pyruvate or dichloroacetate) [Pratt 1979]; pyruvate (kinetics; noncompetitive to ATP; synergism with ADP; synergism with K+ or phosphate) [Pratt 1979]; ADP (competitive to ATP; inhibition only in the presence of monovalent cations) [Pettit 1982, Pettit 1983]; no inhibition by cAMP; no inhibition by cGMP [Pettit 1982, Pettit 1983]; DTNB (most potent at 0.001 mM) [Pettit 1983]; thiamine diphosphate [Pettit 1983]; chymotrypsin (proteolysis of kinase alpha-, not beta-subunit, no inactivation by trypsin-mediated proteolysis of beta-subunit) [Stepp 1983]; no inhibition by cAMP; no inhibition by cGMP; not affected by calmodulin with or without Ca2+ [Stepp 1983]; butyryl-CoA (at high concentrations) [Rahmatullah 1985]; decanoyl-CoA [Rahmatullah 1985]; hexanoyl-CoA [Rahmatullah 1985]; linolenoyl-CoA [Rahmatullah 1985]; linoleoyl-CoA [Rahmatullah 1985]; no inhibition by succinyl-CoA, tiglyl-CoA, crotonyl-CoA, glutaryl-CoA, DL-3-hydroxy-3-methylglutaryl-CoA, acetylcarnitine or 3-hydroxybutyryl-CoA [Rahmatullah 1985]; myristoyl-CoA [Rahmatullah 1985]; oleoyl-CoA [Rahmatullah 1985]; stearoyl-CoA [Rahmatullah 1985]; CaCl2 [Robertson 1986]; MnCl2 [Robertson 1986]; thiamine diphosphate (2-oxoisopentanoate protects, not pyruvate; non- or uncompetitively inhibition of K+-stimulated activity) [Robertson 1986]; thiamine diphosphate (kinetics; non- or uncompetitively inhibition of K+-stimulated activity) [Robertson 1990]; ADP [Roche 2001]; Dichloroacetate [Roche 2001]
Ki in Bos taurus: 0.1 mM for ADP (pH 7.5, 30°C) [Hucho 1972]; Ki value for ADP depends on the presence and concentration of monovalent cations, e.g. NH4+ or K+ [Roche 1974]; 0.27 mM for pyruvate (pH 7.2, 30°C) [Pratt 1979]; 0.27 mM for Dichloroacetate (pH 7.2, 30°C) [Pratt 1979]; 0.27 mM for pyruvate (kinetic constant from binding study) [Pratt 1979]; 0.27 mM for Dichloroacetate (kinetic constant from binding study) [Pratt 1979]; inhibition kinetics for thiamine diphosphate [Robertson 1990]
KM in Bos taurus: 0.02 mM for Mg2+ [Reed 1985]; 0.0006 mM for [pyruvate dehydrogenase (acetyl-transferring)] (pH 7.5, 30°C) [Hucho 1972]; 0.0006 mM for [pyruvate dehydrogenase (acetyl-transferring)] (in presence of dihydrolipoyl transacetylase) [Hucho 1972, Pettit 1982, Pettit 1983]; 0.02 mM for ATP (kidney enzyme) [Hucho 1972, Pettit 1982, Pettit 1983]; 0.02 mM for Mg2+ (kidney enzyme) [Hucho 1972, Pettit 1982, Pettit 1983]; 0.02 mM for ATP (pH 7.5, 30°C) [Hucho 1972]; 0.02 mM for Mg2+ (pH 7.5, 30°C) [Hucho 1972]; 0.02 mM for [pyruvate dehydrogenase (acetyl-transferring)] (pH 7.5, 30°C) [Hucho 1972]; 0.02 mM for [pyruvate dehydrogenase (acetyl-transferring)] (in absence of dihydrolipoyl transacetylase) [Hucho 1972, Pettit 1982, Pettit 1983]; 0.02 mM for ATP (pyruvate dehydrogenase complex) [Hucho 1972, Pettit 1982, Pettit 1983]; 0.02 mM for Mg2+ (pyruvate dehydrogenase complex) [Hucho 1972, Pettit 1982, Pettit 1983]; the Km value for ADP depends on the presence and concentration of K+, effect of K+ on kinetic parameters [Roche 1974]; 0.025 mM for ATP [Pratt 1979]; 0.0006 mM for [pyruvate dehydrogenase (acetyl-transferring)] (pH 7.0, 30°C) [Pettit 1982, Pettit 1983]; 0.02 mM for ATP (pH 7.0, 30°C) [Pettit 1982, Pettit 1983]; 0.02 mM for Mg2+ (pH 7.0, 30°C) [Pettit 1982, Pettit 1983]; 0.02 mM for [pyruvate dehydrogenase (acetyl-transferring)] (pH 7.0, 30°C) [Pettit 1982, Pettit 1983]
kcat in Bos taurus: 0.533 s-1 for ATP [Reed 1985]; 0.512 s-1 for ATP [Rahmatullah 1986]
Specific activity in Bos taurus: 0.332 µmol/min/mg (purified enzyme, in presence of dihydrolipoyl transacetylase) [Pettit 1982, Pettit 1983]; 0.33 µmol/min/mg [Pettit 1983, Stepp 1983]; 0.018 µmol/min/mg (purified dihydrolipoyl transacetylase-protein X-pyruvate dehydrogenase kinase subcomplex) [Rahmatullah 1986]
Localisation in Bos taurus: mitochondrion (inner membrane matrix compartment) [Reed 1985, Pettit 1983]; mitochondrion (tightly bound to dihydrolipoamide acetyltransferase of pyruvate dehydrogenase complex) [Reed 1985, Linn 1972, Pettit 1982, Pettit 1983]; mitochondrion [Kerbey 1985, Hucho 1972, Stepp 1983]; mitochondrial inner membrane [Pettit 1983]; mitochondrial matrix [Pettit 1983]; mitochondrion (purified pyruvate dehydrogenase-complex contains 3 molecules of kinase, but one molecule of dihydrolipoyl transacetylase-protein x-subcomplex of pyruvate dehydrogenase activates more than 15 molecules of kinase) [Rahmatullah 1986]; mitochondrion (protein x serves to anchor the kinase to the core of the complex) [Rahmatullah 1986]
Source tissue in Bos taurus: heart [Reed 1985, Linn 1972, Kerbey 1985, Hucho 1972, Pettit 1982, Robertson 1986, Robertson 1990, Roche 2001]; kidney [Reed 1985, Linn 1972, Kerbey 1985, Hucho 1972, Roche 1974, Pratt 1979, Pettit 1982, Pettit 1983, Stepp 1983, Rahmatullah 1985, Rahmatullah 1986, Ravindran 1996]; kidney (PDK2-like isozyme very tightly bound to dihydrolipoyl transacetylase, possibly 2 forms of isozyme PDK2 exist) [Roche 2001]
Subunits in Bos taurus: dimer (1 * 48000, alpha + 1 * 45000, beta, SDS-PAGE) [Reed 1985, Pettit 1982, Pettit 1983, Stepp 1983]; kinase activity resides in alpha-subunit [Reed 1985, Stepp 1983]; subunit composition and complex structure [Kerbey 1985, Rahmatullah 1986, Roche 2001]
Molecular weight in Bos taurus: 45000 Da (1 * 48000, alpha + 1 * 45000, beta, SDS-PAGE) [Reed 1985, Pettit 1982, Pettit 1983, Stepp 1983]; 48000 Da (1 * 48000, alpha + 1 * 45000, beta, SDS-PAGE) [Reed 1985, Pettit 1982, Pettit 1983, Stepp 1983]; 100000 Da [Reed 1985]
pH optimum in Bos taurus: 7 (assay at) [Kerbey 1985, Pettit 1982, Pettit 1983, Stepp 1983, Rahmatullah 1986]; 7-7.2 (in presence of Mg2+ or Mn2+) [Hucho 1972]; 7.2 (assay at) [Pratt 1979]; 7.3 (assay at) [Rahmatullah 1985]
pH range in Bos taurus: 5.5-8.5 (about 50% or 60% of maximal activity at pH 5.5 and about 65% or 50% of maximal activity at pH 8.5, in the presence of Mg2+ or Mn2+, respectively) [Hucho 1972]
Temperature optimum in Bos taurus: 30 °C (assay at) [Kerbey 1985, Hucho 1972, Roche 1974, Pratt 1979, Pettit 1982, Pettit 1983, Stepp 1983, Rahmatullah 1985, Rahmatullah 1986, Robertson 1986, Robertson 1990]
Stability in Bos taurus: kinase has tendency to aggregate in other buffers than 0.01 M imidazole-asparagine, pH 7.3, 0.1 mM MgCl2, 0.01 M EDTA [Pettit 1982]; labile to freeze-thawing [Pettit 1983, Stepp 1983]
Storage in Bos taurus: 4°C, 0.02% NaN3, t1/2: 1 month [Pettit 1983, Stepp 1983]
Crystal structure in Bos taurus: phosphorylated and nonphosphorylated components of the pyruvate dehydrogenase complex from heart and kidney [Linn 1972]
Purification in Bos taurus: kidney, from highly purifed pyruvate dehydrogenase-complex [Reed 1985, Kerbey 1985, Pettit 1982, Pettit 1983, Stepp 1983, Rahmatullah 1986]; removed from the dihydrolipoyl transacetylase by treatment with p-hydroxymercuriphenylsulfonate [Kerbey 1985, Rahmatullah 1986]; 2700fold to homogeneity [Stepp 1983]

Enzyme: EC 2.7.11.2: [pyruvate dehydrogenase (acetyl-transferring)] kinase.
Names used in Rattus norvegicus: enzyme possibly belongs to the ATPase/kinase family [Bowker-Kinley 1999]; PDH kinase [Sugden 2000, Mayers 2005]; PDHK [Sugden 2000, Mayers 2005]; PDK [Mann 2000, Roche 2001, Korotchkina 2001, Steussy 2001, Boulatnikov 2003, Holness 2003, Roche 2003, Bajotto 2006]; PDK isozymes and the related branched-chain dehydrogenase kinase form a unique family of serine kinases [Popov 1994]; PDK1 [Kwon 2004, Korotchkina 2004, Newington 2012]; PDK2 [Kwon 2004, Korotchkina 2004, Roche 2007]; PDK3 [Kwon 2004]; PDK4 [Kwon 2004, Savkur 2005, Korotchkina 2004, Ma 2005, Attia 2011, Piao 2013]; pyruvate dehydrogenase kinase 4 [Kwon 2004, Ma 2005, Attia 2011]; pyruvate dehydrogenase kinase [Savkur 2005, Korotchkina 2004, Bajotto 2006]; PDHK2 [Tuganova 2007, Klyuyeva 2008, Hurd 2012]; pyruvate dehydrogenase kinase 2 [Tuganova 2007, Klyuyeva 2008, Hurd 2012]; PDH kinase 1 [Krus 2010]; pyruvate dehydrogenase kinase 1 [Krus 2010, Newington 2012]; pyruvate dehydrogenase kinase-4 [Piao 2013]
Protein in Bos taurus: studied in [Reed 1985, Linn 1972, Kerbey 1985, Hucho 1972, Roche 1974, Pratt 1979, Pettit 1982, Pettit 1983, Stepp 1983, Rahmatullah 1985, Rahmatullah 1986, Robertson 1986, Robertson 1990, Ravindran 1996, Roche 2001]
Names used in Bos taurus: PDK [Roche 2001]

References:
[Reed 1985] Reed, L.J.; Damuni, Z.; Merryfield, M.L. Regulation of mammalian pyruvate and branched-chain alpha-keto acid dehydrogenase complexes by phosphorylation-dephosphorylation (1985), Curr. Top. Cell. Regul., 27, 41-49.
[Linn 1972] Linn, T.C.; Pelley, J.W.; Pettit, F.H.; Hucho, F.; Randall, D.D.; Reed, L.J. alpha-Keto acid dehydrogenase complexes. XV. Purification and properties of the component enzymes of the pyruvate dehydrogenase complexes from bovine kidney and heart (1972), Arch. Biochem. Biophys., 148, 327-342.
[Kerbey 1985] Kerbey, A.L.; Randle, P.J. Pyruvate dehydrogenase kinase activity of pig heart pyruvate dehydrogenase (E1 component of pyruvate dehydrogenase complex) (1985), Biochem. J., 231, 523-529.
[Hucho 1972] Hucho, F.; Randall, D.D.; Roche, T.E.; Burgett, M.W.; Pelley, J.W.; Reed, L.J. alpha-Keto acid dehydrogenase complexes. XVII. Kinetic and regulatory properties of pyruvate dehydrogenase kinase and pyruvate dehydrogenase phosphatase from bovine kidney and heart (1972), Arch. Biochem. Biophys., 151, 328-340.
[Roche 1974] Roche, T.E.; Reed, L.J. Monovalent cation requirement for ADP inhibition of pyruvate dehydrogenase kinase (1974), Biochem. Biophys. Res. Commun., 59, 1341-1348.
[Pratt 1979] Pratt, T.E.; Roche, T.E. Mechanism of pyruvate inhibition of kidney pyruvate dehydrogenase kinase and synergistic inhibition by pyruvate and ADP (1979), J. Biol. Chem., 254, 7191-7196.
[Pettit 1982] Pettit, F.H.; Yeaman, S.J.; Reed, L.J. Pyruvate dehydrogenase kinase from bovine kidney (1982), Methods Enzymol., 90, 195-201.
[Pettit 1983] Pettit, F.H.; Yeaman, S.J.; Reed, L.J. Pyruvate dehydrogenase kinase from bovine kidney (1983), Methods Enzymol., 99, 331-336.
[Stepp 1983] Stepp, L.R.; Pettit, F.H.; Yeaman, S.J.; Reed, L.J. Purification and properties of pyruvate dehydrogenase kinase from bovine kidney (1983), J. Biol. Chem., 258, 9454-9458.
[Rahmatullah 1985] Rahmatullah, M.; Roche, T.E. Modification of bovine kidney pyruvate dehydrogenase kinase activity by CoA esters and their mechanism of action (1985), J. Biol. Chem., 260, 10146-10152.
[Rahmatullah 1986] Rahmatullah, M.; Jilka, J.M.; Radke, G.A.; Roche, T.E. Properties of the pyruvate dehydrogenase kinase bound to and separated from the dihydrolipoyl transacetylase-protein X subcomplex and evidence for binding of the kinase to protein X (1986), J. Biol. Chem., 261, 6515-6523.
[Robertson 1986] Robertson, J.G.; Barron, L.L.; Olson, M.S. Effects of alpha-ketoisovalerate on bovine heart pyruvate dehydrogenase complex and pyruvate dehydrogenase kinase (1986), J. Biol. Chem., 261, 76-81.
[Robertson 1990] Robertson, J.G.; Barron, L.L.; Olson, M.S. Bovine heart pyruvate dehydrogenase kinase stimulation by alpha-ketoisovalerate (1990), J. Biol. Chem., 265, 16814-16820.
[Priestman 1992] Priestman, D.A.; Mistry, S.C.; Kerbey, A.L.; Randle, P.J. Purification and partial characterization of rat liver pyruvate dehydrogenase kinase activator protein (free pyruvate dehydrogenase kinase) (1992), FEBS Lett., 308, 83-86.
[Ravindran 1996] Ravindran, S.; Radke, G.A.; Guest, J.R.; Roche, T.E. Lipoyl domain-based mechanism for the integrated feedback control of the pyruvate dehydrogenase complex by enhancement of pyruvate dehydrogenase kinase activity (1996), J. Biol. Chem., 271, 653-662.
[Popov 1997] Popov, K.M. Regulation of mammalian pyruvate dehydrogenase kinase (1997), FEBS Lett., 419, 197-200.
[Bowker-Kinley 1999] Bowker-Kinley, M.; Popov, K.M. Evidence that pyruvate dehydrogenase kinase belongs to the ATPase/kinase superfamily (1999), Biochem. J., 344, 47-53.
[Sugden 2000] Sugden, M.C.; Langdown, M.L.; Harris, R.A.; Holness, M.J. Expression and regulation of pyruvate dehydrogenase kinase isoforms in the developing rat heart and in adulthood: role of thyroid hormone status and lipid supply (2000), Biochem. J., 352, 731-738.
[Mann 2000] Mann, W.R.; Dragland, C.J.; Vinluan, C.C.; Vedananda, T.R.; Bell, P.A.; Aicher, T.D. Diverse mechanisms of inhibition of pyruvate dehydrogenase kinase by structurally distinct inhibitors (2000), Biochim. Biophys. Acta, 1480, 283-292.
[Roche 2001] Roche, T.E.; Baker, J.C.; Yan, X.; Hiromasa, Y.; Gong, X.; Peng, T.; Dong, J.; Turkan, A.; Kasten, S.A. Distinct regulatory properties of pyruvate dehydrogenase kinase and phosphatase isoforms (2001), Prog. Nucleic Acid Res. Mol. Biol., 70, 33-75.
[Korotchkina 2001] Korotchkina, L.G.; Patel, M.S. Site specificity of four pyruvate dehydrogenase kinase isoenzymes toward the three phosphorylation sites of human pyruvate dehydrogenase (2001), J. Biol. Chem., 276, 37223-37229.
[Steussy 2001] Steussy, C.N.; Popov, K.M.; Bowker-Kinley, M.M.; Sloan, R.B., Jr.; Harris, R.A.; Hamilton, J.A. Structure of pyruvate dehydrogenase kinase. Novel folding pattern for a serine protein kinase (2001), J. Biol. Chem., 276, 37443-37450.
[Boulatnikov 2003] Boulatnikov, I.; Popov, K.M. Formation of functional heterodimers by isozymes 1 and 2 of pyruvate dehydrogenase kinase (2003), Biochim. Biophys. Acta, 1645, 183-192.
[Holness 2003] Holness, M.J.; Bulmer, K.; Smith, N.D.; Sugden, M.C. Investigation of potential mechanisms regulating protein expression of hepatic pyruvate dehydrogenase kinase isoforms 2 and 4 by fatty acids and thyroid hormone (2003), Biochem. J., 369, 687-695.
[Roche 2003] Roche, T.E.; Hiromasa, Y.; Turkan, A.; Gong, X.; Peng, T.; Yan, X.; Kasten, S.A.; Bao, H.; Dong, J. Essential roles of lipoyl domains in the activated function and control of pyruvate dehydrogenase kinases and phosphatase isoform 1 (2003), Eur. J. Biochem., 270, 1050-1056.
[Popov 1994] Popov, K.M.; Kedishvili, N.Y.; Zhao, Y.; Shimomura, Y.; Crabb, D.W.; Harris, R.A. Primary structure of pyruvate dehydrogenase kinase establishes a new family of eukaryotic protein kinases (1994), J. Biol. Chem., 268, 26602-26606.
[Kwon 2004] Kwon, H.S.; Harris, R.A. Mechanisms responsible for regulation of pyruvate dehydrogenase kinase 4 gene expression (2004), Adv. Enzyme Regul., 44, 109-121.
[Savkur 2005] Savkur, R.S.; Bramlett, K.S.; Michael, L.F.; Burris, T.P. Regulation of pyruvate dehydrogenase kinase expression by the farnesoid X receptor (2005), Biochem. Biophys. Res. Commun., 329, 391-396.
[Mayers 2005] Mayers, R.M.; Leighton, B.; Kilgour, E. PDH kinase inhibitors: a novel therapy for Type II diabetes? (2005), Biochem. Soc. Trans., 33, 367-370.
[Korotchkina 2004] Korotchkina, L.G.; Sidhu, S.; Patel, M.S. R-lipoic acid inhibits mammalian pyruvate dehydrogenase kinase (2004), Free Radic. Res., 38, 1083-1092.
[Ma 2005] Ma, K.; Zhang, Y.; Elam, M.B.; Cook, G.A.; Park, E.A. Cloning of the rat pyruvate dehydrogenase kinase 4 gene promoter: activation of pyruvate dehydrogenase kinase 4 by the peroxisome proliferator-activated receptor gamma coactivator (2005), J. Biol. Chem., 280, 29525-29532.
[Tuganova 2007] Tuganova, A.; Klyuyeva, A.; Popov, K.M. Recognition of the inner lipoyl-bearing domain of dihydrolipoyl transacetylase and of the blood glucose-lowering compound AZD7545 by pyruvate dehydrogenase kinase 2 (2007), Biochemistry, 46, 8592-8602.
[Roche 2007] Roche, T.E.; Hiromasa, Y. Pyruvate dehydrogenase kinase regulatory mechanisms and inhibition in treating diabetes, heart ischemia, and cancer (2007), Cell. Mol. Life Sci., 64, 830-849.
[Bajotto 2006] Bajotto, G.; Murakami, T.; Nagasaki, M.; Qin, B.; Matsuo, Y.; Maeda, K.; Ohashi, M.; Oshida, Y.; Sato, Y.; Shimomura, Y. Increased expression of hepatic pyruvate dehydrogenase kinases 2 and 4 in young and middle-aged Otsuka Long-Evans Tokushima Fatty rats: induction by elevated levels of free fatty acids (2006), Metab. Clin. Exp., 55, 317-323.
[Klyuyeva 2008] Klyuyeva, A.; Tuganova, A.; Popov, K.M. Allosteric coupling in pyruvate dehydrogenase kinase 2 (2008), Biochemistry, 47, 8358-8366.
[Krus 2010] Krus, U.; Kotova, O.; Spegel, P.; Hallgard, E.; Sharoyko, V.V.; Vedin, A.; Moritz, T.; Sugden, M.C.; Koeck, T.; Mulder, H. Pyruvate dehydrogenase kinase 1 controls mitochondrial metabolism and insulin secretion in INS-1 832/13 clonal beta-cells (2010), Biochem. J., 429, 205-213.
[Attia 2011] Attia, R.R.; Sharma, P.; Janssen, R.C.; Friedman, J.E.; Deng, X.; Lee, J.S.; Elam, M.B.; Cook, G.A.; Park, E.A. Regulation of pyruvate dehydrogenase kinase 4 (PDK4) by CCAAT/enhancer-binding protein beta (C/EBPbeta) (2011), J. Biol. Chem., 286, 23799-23807.
[Hurd 2012] Hurd, T.R.; Collins, Y.; Abakumova, I.; Chouchani, E.T.; Baranowski, B.; Fearnley, I.M.; Prime, T.A.; Murphy, M.P.; James, A.M. Inactivation of pyruvate dehydrogenase kinase 2 by mitochondrial reactive oxygen species (2012), J. Biol. Chem., 287, 35153-35160.
[Newington 2012] Newington, J.T.; Rappon, T.; Albers, S.; Wong, D.Y.; Rylett, R.J.; Cumming, R.C. Overexpression of pyruvate dehydrogenase kinase 1 and lactate dehydrogenase A in nerve cells confers resistance to amyloid beta and other toxins by decreasing mitochondrial respiration and reactive oxygen species production (2012), J. Biol. Chem., 287, 37245-37258.
[Piao 2013] Piao, L.; Sidhu, V.K.; Fang, Y.H.; Ryan, J.J.; Parikh, K.S.; Hong, Z.; Toth, P.T.; Morrow, E.; Kutty, S.; Lopaschuk, G.D.; Archer, S.L. FOXO1-mediated upregulation of pyruvate dehydrogenase kinase-4 (PDK4) decreases glucose oxidation and impairs right ventricular function in pulmonary hypertension: therapeutic benefits of dichloroacetate (2013), J. Mol. Med., 91, 333-346.